Sprr2d (MGI:MGI:1330347)
GO-CAM causal activity model. Organism: Mus musculus.

Annotated activities:
- Sprr2d acts causally upstream of or within response to estradiol [direct assay: PMID 15232223]